Reaction: N2-Succinyl-L-glutamate <-> N-Succinyl-D-glutamate (SABIO-RK)
MetaNetX Reaction: MNXR133960

Geobacillus kaustophilus: Acting on amino acids and derivatives (EC 5.1.1), menC (Q5L1G9). Source: Evolution of enzymatic activities in the enolase superfamily: N-succinylamino acid racemase and a new pathway for the irreversible conversion of D- to L-amino acids (PMID 16584181).
  N2-Succinyl-L-glutamate => N-Succinyl-D-glutamate; recombinant; pH 7.9, 25 °C; kcat 0.073 ± 0.03 s^-1, concentration(N2-Succinyl-L-glutamate) 0.05 M